Drug group: Meptazinol
KEGG drug group DG00825

## Class
* Analgesic
* DG01984  Opioid analgesics
* DG01587  Opioid receptor agonist/antagonist

## Members
* D08182  Meptazinol (INN)
* D04924  Meptazinol hydrochloride (USAN)

## Comment
* ATC code: N02AX05
